Putative carotenoid biosynthetic pathway in corollas of petunia
Comparison of petunia and calibrachoa in carotenoid pigmentation of corollas. Sanae Kishimoto, et al. Breed Sci. 2019 Mar;69(1):117-126. PMC6507714, F5

Putative carotenoid biosynthetic pathway in corollas of petunia. GA3P, glyceraldehyde 3-phosphate; DXS, 1-deoxy-D-xylulose 5-phosphate synthase; DOXP, 1-deoxy-D-xylulose 5-phosphate; MEP, 2-C-methyl-D-erythritol-2,4-cyclodisphosphate; IPP, isopentenyl diphosphate; IPI, IPP isomerase; GGPS, GGPP synthase; GGPP, geranylgeranyl diphosphate; PSY, phytoene synthase; PDS, phytoene desaturase; Z-ISO, 15-cis-ζ-carotene isomerase; ZDS, ζ-carotene desaturase; CRTISO, carotenoid isomerase; LCYB, lycopene β-ring cyclase; LCYE, lycopene ɛ-ring cyclase; CHYB, β-ring hydroxylase; CHYE, ɛ-ring hydroxylase; CHYB/CYP97A, cytochrome P450-type β-ring hydroxylase; CHYE/CYP97C, cytochrome P450-type ɛ-ring hydroxylase; ZEP, zeaxanthin epoxidase; NCED, 9-cis-epoxy carotenoid dioxygenase; ABA, abscisic acid; CCD1, carotenoid cleavage dioxygenase 1; CCD4a, carotenoid cleavage dioxygenase 4a; XES, xanthophyll esterase. Major carotenoids accumulated in corollas of petunia and calibrachoa are indicated in bold letters. Thickness of arrows indicates the level of gene expression in tubes relative to calibrachoa.
